rhto: Glycerophospholipid metabolism (part 2 of 4)
Organism: Rhodotorula toruloides
450 reactions and 32 genes.

126. acyl dhap reductase (16:0), lipid particle, EC 1.1.1.101
   H+ + acylglycerone phosphate (16:0) + NADPH => 1-acyl-sn-glycerol 3-phosphate (16:0) + NADP(+)  (lipid particle)
   Genes: RHTO_03193
   Note: Included by getModelFromHomology

127. dihydroxyacetone phosphate acyltransferase (16:1), lipid particle, EC 2.3.1.15, 2.3.1.42
   dihydroxyacetone phosphate + palmitoleoyl-CoA(4-) => CoA + acylglycerone phosphate (16:1)  (lipid particle)
   Genes: RHTO_03058
   Note: Included by getModelFromHomology

128. acyl dhap reductase (16:1), lipid particle, EC 1.1.1.101
   H+ + acylglycerone phosphate (16:1) + NADPH => 1-acyl-sn-glycerol 3-phosphate (16:1) + NADP(+)  (lipid particle)
   Genes: RHTO_03193
   Note: Included by getModelFromHomology

129. dihydroxyacetone phosphate acyltransferase (18:0), lipid particle, EC 2.3.1.15, 2.3.1.42
   dihydroxyacetone phosphate + stearoyl-CoA => CoA + acylglycerone phosphate (18:0)  (lipid particle)
   Genes: RHTO_03058
   Note: Included by getModelFromHomology

130. acyl dhap reductase (18:0), lipid particle, EC 1.1.1.101
   H+ + acylglycerone phosphate (18:0) + NADPH => 1-acyl-sn-glycerol 3-phosphate (18:0) + NADP(+)  (lipid particle)
   Genes: RHTO_03193
   Note: Included by getModelFromHomology

131. dihydroxyacetone phosphate acyltransferase (18:1), lipid particle, EC 2.3.1.15, 2.3.1.42
   dihydroxyacetone phosphate + oleoyl-CoA => CoA + acylglycerone phosphate (18:1)  (lipid particle)
   Genes: RHTO_03058
   Note: Included by getModelFromHomology

132. acyl dhap reductase (18:1), lipid particle, EC 1.1.1.101
   H+ + acylglycerone phosphate (18:1) + NADPH => 1-acyl-sn-glycerol 3-phosphate (18:1) + NADP(+)  (lipid particle)
   Genes: RHTO_03193
   Note: Included by getModelFromHomology

133. CDP-diacylglycerol synthase (1-16:0, 2-16:1), mitochondrial membrane, EC 2.7.7.41
   phosphatidate (1-16:0, 2-16:1) + CTP + H+ <=> diphosphate + CDP-diacylglycerol (1-16:0, 2-16:1)  (mitochondrial membrane)
   Genes: RHTO_01718
   Note: Included by getModelFromHomology

134. phosphatidylglycerolphosphate synthase (1-16:0, 2-16:1), mitochondrial membrane, EC 2.7.8.5
   CDP-diacylglycerol (1-16:0, 2-16:1) + glycerol 3-phosphate => H+ + CMP + 3-(3-sn-phosphatidyl)-sn-glycerol 1-phosphate (1-16:0, 2-16:1)  (mitochondrial membrane)
   Genes: RHTO_04998
   Note: Included by getModelFromHomology

135. CDP-diacylglycerol synthase (1-16:1, 2-16:1), mitochondrial membrane, EC 2.7.7.41
   CTP + H+ + phosphatidate (1-16:1, 2-16:1) <=> diphosphate + CDP-diacylglycerol (1-16:1, 2-16:1)  (mitochondrial membrane)
   Genes: RHTO_01718
   Note: Included by getModelFromHomology

136. phosphatidylglycerolphosphate synthase (1-16:1, 2-16:1), mitochondrial membrane, EC 2.7.8.5
   CDP-diacylglycerol (1-16:1, 2-16:1) + glycerol 3-phosphate => H+ + CMP + 3-(3-sn-phosphatidyl)-sn-glycerol 1-phosphate (1-16:1, 2-16:1)  (mitochondrial membrane)
   Genes: RHTO_04998
   Note: Included by getModelFromHomology

137. CDP-diacylglycerol synthase (1-18:0, 2-16:1), mitochondrial membrane, EC 2.7.7.41
   CTP + H+ + phosphatidate (1-18:0, 2-16:1) <=> diphosphate + CDP-diacylglycerol (1-18:0, 2-16:1)  (mitochondrial membrane)
   Genes: RHTO_01718
   Note: Included by getModelFromHomology

138. phosphatidylglycerolphosphate synthase (1-18:0, 2-16:1), mitochondrial membrane, EC 2.7.8.5
   CDP-diacylglycerol (1-18:0, 2-16:1) + glycerol 3-phosphate => H+ + CMP + 3-(3-sn-phosphatidyl)-sn-glycerol 1-phosphate (1-18:0, 2-16:1)  (mitochondrial membrane)
   Genes: RHTO_04998
   Note: Included by getModelFromHomology

139. CDP-diacylglycerol synthase (1-18:1, 2-16:1), mitochondrial membrane, EC 2.7.7.41
   CTP + H+ + phosphatidate (1-18:1, 2-16:1) <=> diphosphate + CDP-diacylglycerol (1-18:1, 2-16:1)  (mitochondrial membrane)
   Genes: RHTO_01718
   Note: Included by getModelFromHomology

140. phosphatidylglycerolphosphate synthase (1-18:1, 2-16:1), mitochondrial membrane, EC 2.7.8.5
   CDP-diacylglycerol (1-18:1, 2-16:1) + glycerol 3-phosphate => H+ + CMP + 3-(3-sn-phosphatidyl)-sn-glycerol 1-phosphate (1-18:1, 2-16:1)  (mitochondrial membrane)
   Genes: RHTO_04998
   Note: Included by getModelFromHomology

141. CDP-diacylglycerol synthase (1-16:0, 2-18:1), mitochondrial membrane, EC 2.7.7.41
   CTP + H+ + phosphatidate (1-16:0, 2-18:1) <=> diphosphate + CDP-diacylglycerol (1-16:0, 2-18:1)  (mitochondrial membrane)
   Genes: RHTO_01718
   Note: Included by getModelFromHomology

142. phosphatidylglycerolphosphate synthase (1-16:0, 2-18:1), mitochondrial membrane, EC 2.7.8.5
   CDP-diacylglycerol (1-16:0, 2-18:1) + glycerol 3-phosphate => H+ + CMP + 3-(3-sn-phosphatidyl)-sn-glycerol 1-phosphate (1-16:0, 2-18:1)  (mitochondrial membrane)
   Genes: RHTO_04998
   Note: Included by getModelFromHomology

143. CDP-diacylglycerol synthase (1-16:1, 2-18:1), mitochondrial membrane, EC 2.7.7.41
   CTP + H+ + phosphatidate (1-16:1, 2-18:1) <=> diphosphate + CDP-diacylglycerol (1-16:1, 2-18:1)  (mitochondrial membrane)
   Genes: RHTO_01718
   Note: Included by getModelFromHomology

144. phosphatidylglycerolphosphate synthase (1-16:1, 2-18:1), mitochondrial membrane, EC 2.7.8.5
   CDP-diacylglycerol (1-16:1, 2-18:1) + glycerol 3-phosphate => H+ + CMP + 3-(3-sn-phosphatidyl)-sn-glycerol 1-phosphate (1-16:1, 2-18:1)  (mitochondrial membrane)
   Genes: RHTO_04998
   Note: Included by getModelFromHomology

145. PS decarboxylase (1-16:0, 2-16:1), mitochondrial membrane, EC 4.1.1.65
   H+ + phosphatidyl-L-serine (1-16:0, 2-16:1) => CO2 + phosphatidylethanolamine (1-16:0, 2-16:1)  (mitochondrial membrane)
   Genes: RHTO_07534 or RHTO_07994
   Note: Included by getModelFromHomology

146. PS decarboxylase (1-16:1, 2-16:1), mitochondrial membrane, EC 4.1.1.65
   H+ + phosphatidyl-L-serine (1-16:1, 2-16:1) => CO2 + phosphatidylethanolamine (1-16:1, 2-16:1)  (mitochondrial membrane)
   Genes: RHTO_07534 or RHTO_07994
   Note: Included by getModelFromHomology

147. PS decarboxylase (1-18:0, 2-16:1), mitochondrial membrane, EC 4.1.1.65
   H+ + phosphatidyl-L-serine (1-18:0, 2-16:1) => CO2 + phosphatidylethanolamine (1-18:0, 2-16:1)  (mitochondrial membrane)
   Genes: RHTO_07534 or RHTO_07994
   Note: Included by getModelFromHomology

148. PS decarboxylase (1-18:1, 2-16:1), mitochondrial membrane, EC 4.1.1.65
   H+ + phosphatidyl-L-serine (1-18:1, 2-16:1) => CO2 + phosphatidylethanolamine (1-18:1, 2-16:1)  (mitochondrial membrane)
   Genes: RHTO_07534 or RHTO_07994
   Note: Included by getModelFromHomology

149. PS decarboxylase (1-16:0, 2-18:1), mitochondrial membrane, EC 4.1.1.65
   H+ + phosphatidyl-L-serine (1-16:0, 2-18:1) => CO2 + phosphatidylethanolamine (1-16:0, 2-18:1)  (mitochondrial membrane)
   Genes: RHTO_07534 or RHTO_07994
   Note: Included by getModelFromHomology

150. PS decarboxylase (1-16:1, 2-18:1), mitochondrial membrane, EC 4.1.1.65
   H+ + phosphatidyl-L-serine (1-16:1, 2-18:1) => CO2 + phosphatidylethanolamine (1-16:1, 2-18:1)  (mitochondrial membrane)
   Genes: RHTO_07534 or RHTO_07994
   Note: Included by getModelFromHomology

151. PS decarboxylase (1-18:0, 2-18:1), mitochondrial membrane, EC 4.1.1.65
   H+ + phosphatidyl-L-serine (1-18:0, 2-18:1) => CO2 + phosphatidylethanolamine (1-18:0, 2-18:1)  (mitochondrial membrane)
   Genes: RHTO_07534 or RHTO_07994
   Note: Included by getModelFromHomology

152. PS decarboxylase (1-18:1, 2-18:1), mitochondrial membrane, EC 4.1.1.65
   H+ + phosphatidyl-L-serine (1-18:1, 2-18:1) => CO2 + phosphatidylethanolamine (1-18:1, 2-18:1)  (mitochondrial membrane)
   Genes: RHTO_07534 or RHTO_07994
   Note: Included by getModelFromHomology

153. PS decarboxylase (1-16:0, 2-16:1), Golgi membrane, EC 4.1.1.65
   phosphatidyl-L-serine (1-16:0, 2-16:1) + H+ => CO2 + phosphatidylethanolamine (1-16:0, 2-16:1)  (Golgi membrane)
   Genes: RHTO_01587 or RHTO_03399 or RHTO_07534
   Note: Included by getModelFromHomology

154. PS decarboxylase (1-16:1, 2-16:1), Golgi membrane, EC 4.1.1.65
   H+ + phosphatidyl-L-serine (1-16:1, 2-16:1) => CO2 + phosphatidylethanolamine (1-16:1, 2-16:1)  (Golgi membrane)
   Genes: RHTO_01587 or RHTO_03399 or RHTO_07534
   Note: Included by getModelFromHomology

155. PS decarboxylase (1-18:0, 2-16:1), Golgi membrane, EC 4.1.1.65
   H+ + phosphatidyl-L-serine (1-18:0, 2-16:1) => CO2 + phosphatidylethanolamine (1-18:0, 2-16:1)  (Golgi membrane)
   Genes: RHTO_01587 or RHTO_03399 or RHTO_07534
   Note: Included by getModelFromHomology

156. PS decarboxylase (1-18:1, 2-16:1), Golgi membrane, EC 4.1.1.65
   H+ + phosphatidyl-L-serine (1-18:1, 2-16:1) => CO2 + phosphatidylethanolamine (1-18:1, 2-16:1)  (Golgi membrane)
   Genes: RHTO_01587 or RHTO_03399 or RHTO_07534
   Note: Included by getModelFromHomology

157. PS decarboxylase (1-16:0, 2-18:1), Golgi membrane, EC 4.1.1.65
   H+ + phosphatidyl-L-serine (1-16:0, 2-18:1) => CO2 + phosphatidylethanolamine (1-16:0, 2-18:1)  (Golgi membrane)
   Genes: RHTO_01587 or RHTO_03399 or RHTO_07534
   Note: Included by getModelFromHomology

158. PS decarboxylase (1-16:1, 2-18:1), Golgi membrane, EC 4.1.1.65
   H+ + phosphatidyl-L-serine (1-16:1, 2-18:1) => CO2 + phosphatidylethanolamine (1-16:1, 2-18:1)  (Golgi membrane)
   Genes: RHTO_01587 or RHTO_03399 or RHTO_07534
   Note: Included by getModelFromHomology

159. PS decarboxylase (1-18:0, 2-18:1), Golgi membrane, EC 4.1.1.65
   H+ + phosphatidyl-L-serine (1-18:0, 2-18:1) => CO2 + phosphatidylethanolamine (1-18:0, 2-18:1)  (Golgi membrane)
   Genes: RHTO_01587 or RHTO_03399 or RHTO_07534
   Note: Included by getModelFromHomology

160. PS decarboxylase (1-18:1, 2-18:1), Golgi membrane, EC 4.1.1.65
   H+ + phosphatidyl-L-serine (1-18:1, 2-18:1) => CO2 + phosphatidylethanolamine (1-18:1, 2-18:1)  (Golgi membrane)
   Genes: RHTO_01587 or RHTO_03399 or RHTO_07534
   Note: Included by getModelFromHomology

161. PS decarboxylase (1-16:0, 2-16:1), vacuolar membrane, EC 4.1.1.65
   phosphatidyl-L-serine (1-16:0, 2-16:1) + H+ => CO2 + phosphatidylethanolamine (1-16:0, 2-16:1)  (vacuolar membrane)
   Genes: RHTO_01587 or RHTO_03399 or RHTO_07534
   Note: Included by getModelFromHomology

162. PS decarboxylase (1-16:1, 2-16:1), vacuolar membrane, EC 4.1.1.65
   H+ + phosphatidyl-L-serine (1-16:1, 2-16:1) => CO2 + phosphatidylethanolamine (1-16:1, 2-16:1)  (vacuolar membrane)
   Genes: RHTO_01587 or RHTO_03399 or RHTO_07534
   Note: Included by getModelFromHomology

163. PS decarboxylase (1-18:0, 2-16:1), vacuolar membrane, EC 4.1.1.65
   H+ + phosphatidyl-L-serine (1-18:0, 2-16:1) => CO2 + phosphatidylethanolamine (1-18:0, 2-16:1)  (vacuolar membrane)
   Genes: RHTO_01587 or RHTO_03399 or RHTO_07534
   Note: Included by getModelFromHomology

164. PS decarboxylase (1-18:1, 2-16:1), vacuolar membrane, EC 4.1.1.65
   H+ + phosphatidyl-L-serine (1-18:1, 2-16:1) => CO2 + phosphatidylethanolamine (1-18:1, 2-16:1)  (vacuolar membrane)
   Genes: RHTO_01587 or RHTO_03399 or RHTO_07534
   Note: Included by getModelFromHomology

165. PS decarboxylase (1-16:0, 2-18:1), vacuolar membrane, EC 4.1.1.65
   H+ + phosphatidyl-L-serine (1-16:0, 2-18:1) => CO2 + phosphatidylethanolamine (1-16:0, 2-18:1)  (vacuolar membrane)
   Genes: RHTO_01587 or RHTO_03399 or RHTO_07534
   Note: Included by getModelFromHomology

166. PS decarboxylase (1-16:1, 2-18:1), vacuolar membrane, EC 4.1.1.65
   H+ + phosphatidyl-L-serine (1-16:1, 2-18:1) => CO2 + phosphatidylethanolamine (1-16:1, 2-18:1)  (vacuolar membrane)
   Genes: RHTO_01587 or RHTO_03399 or RHTO_07534
   Note: Included by getModelFromHomology

167. PS decarboxylase (1-18:0, 2-18:1), vacuolar membrane, EC 4.1.1.65
   H+ + phosphatidyl-L-serine (1-18:0, 2-18:1) => CO2 + phosphatidylethanolamine (1-18:0, 2-18:1)  (vacuolar membrane)
   Genes: RHTO_01587 or RHTO_03399 or RHTO_07534
   Note: Included by getModelFromHomology

168. PS decarboxylase (1-18:1, 2-18:1), vacuolar membrane, EC 4.1.1.65
   H+ + phosphatidyl-L-serine (1-18:1, 2-18:1) => CO2 + phosphatidylethanolamine (1-18:1, 2-18:1)  (vacuolar membrane)
   Genes: RHTO_01587 or RHTO_03399 or RHTO_07534
   Note: Included by getModelFromHomology

169. MLCL (2-16:1, 3-16:0, 4-16:1):PC (1-16:0, 2-16:1) acyltransferase, mitochondrial membrane, EC 2.3.1.23
   monolysocardiolipin (2-16:1, 3-16:0, 4-16:1) + phosphatidylcholine (1-16:0, 2-16:1) <=> cardiolipin (1-16:1, 2-16:1, 3-16:0, 4-16:1) + 1-acylglycerophosphocholine (16:0)  (mitochondrial membrane)
   Genes: RHTO_01948
   Note: Included by getModelFromHomology

170. MLCL (2-16:1, 3-16:0, 4-16:1):PC (1-16:1, 2-16:1) acyltransferase, mitochondrial membrane, EC 2.3.1.23
   monolysocardiolipin (2-16:1, 3-16:0, 4-16:1) + phosphatidylcholine (1-16:1, 2-16:1) <=> cardiolipin (1-16:1, 2-16:1, 3-16:0, 4-16:1) + 1-acylglycerophosphocholine (16:1)  (mitochondrial membrane)
   Genes: RHTO_01948
   Note: Included by getModelFromHomology

171. MLCL (2-16:1, 3-16:0, 4-16:1):PC (1-18:0, 2-16:1) acyltransferase, mitochondrial membrane, EC 2.3.1.23
   monolysocardiolipin (2-16:1, 3-16:0, 4-16:1) + phosphatidylcholine (1-18:0, 2-16:1) <=> cardiolipin (1-16:1, 2-16:1, 3-16:0, 4-16:1) + 1-acylglycerophosphocholine (18:0)  (mitochondrial membrane)
   Genes: RHTO_01948
   Note: Included by getModelFromHomology

172. MLCL (2-16:1, 3-16:0, 4-16:1):PC (1-18:1, 2-16:1) acyltransferase, mitochondrial membrane, EC 2.3.1.23
   monolysocardiolipin (2-16:1, 3-16:0, 4-16:1) + phosphatidylcholine (1-18:1, 2-16:1) <=> cardiolipin (1-16:1, 2-16:1, 3-16:0, 4-16:1) + 1-acylglycerophosphocholine (18:1)  (mitochondrial membrane)
   Genes: RHTO_01948
   Note: Included by getModelFromHomology

173. MLCL (2-16:1, 3-16:0, 4-16:1):PC (1-18:1, 2-18:1) acyltransferase, mitochondrial membrane, EC 2.3.1.23
   monolysocardiolipin (2-16:1, 3-16:0, 4-16:1) + phosphatidylcholine (1-18:1, 2-18:1) <=> cardiolipin (1-18:1, 2-16:1, 3-16:0, 4-16:1) + 1-acylglycerophosphocholine (18:1)  (mitochondrial membrane)
   Genes: RHTO_01948
   Note: Included by getModelFromHomology

174. MLCL (2-16:1, 3-16:0, 4-16:1):PC (1-16:0, 2-18:1) acyltransferase, mitochondrial membrane, EC 2.3.1.23
   monolysocardiolipin (2-16:1, 3-16:0, 4-16:1) + phosphatidylcholine (1-16:0, 2-18:1) <=> cardiolipin (1-18:1, 2-16:1, 3-16:0, 4-16:1) + 1-acylglycerophosphocholine (16:0)  (mitochondrial membrane)
   Genes: RHTO_01948
   Note: Included by getModelFromHomology

175. MLCL (2-16:1, 3-16:0, 4-16:1):PC (1-16:1, 2-18:1) acyltransferase, mitochondrial membrane, EC 2.3.1.23
   monolysocardiolipin (2-16:1, 3-16:0, 4-16:1) + phosphatidylcholine (1-16:1, 2-18:1) <=> cardiolipin (1-18:1, 2-16:1, 3-16:0, 4-16:1) + 1-acylglycerophosphocholine (16:1)  (mitochondrial membrane)
   Genes: RHTO_01948
   Note: Included by getModelFromHomology

176. MLCL (2-16:1, 3-16:0, 4-16:1):PC (1-18:0, 2-18:1) acyltransferase, mitochondrial membrane, EC 2.3.1.23
   monolysocardiolipin (2-16:1, 3-16:0, 4-16:1) + phosphatidylcholine (1-18:0, 2-18:1) <=> cardiolipin (1-18:1, 2-16:1, 3-16:0, 4-16:1) + 1-acylglycerophosphocholine (18:0)  (mitochondrial membrane)
   Genes: RHTO_01948
   Note: Included by getModelFromHomology

177. MLCL (2-16:1, 3-16:1, 4-16:1):PC (1-18:0, 2-16:1) acyltransferase, mitochondrial membrane, EC 2.3.1.23
   monolysocardiolipin (2-16:1, 3-16:1, 4-16:1) + phosphatidylcholine (1-18:0, 2-16:1) <=> cardiolipin (1-16:1, 2-16:1, 3-16:1, 4-16:1) + 1-acylglycerophosphocholine (18:0)  (mitochondrial membrane)
   Genes: RHTO_01948
   Note: Included by getModelFromHomology

178. MLCL (2-16:1, 3-16:1, 4-16:1):PC (1-16:0, 2-16:1) acyltransferase, mitochondrial membrane, EC 2.3.1.23
   monolysocardiolipin (2-16:1, 3-16:1, 4-16:1) + phosphatidylcholine (1-16:0, 2-16:1) <=> cardiolipin (1-16:1, 2-16:1, 3-16:1, 4-16:1) + 1-acylglycerophosphocholine (16:0)  (mitochondrial membrane)
   Genes: RHTO_01948
   Note: Included by getModelFromHomology

179. MLCL (2-16:1, 3-16:1, 4-16:1):PC (1-16:1, 2-16:1) acyltransferase, mitochondrial membrane, EC 2.3.1.23
   monolysocardiolipin (2-16:1, 3-16:1, 4-16:1) + phosphatidylcholine (1-16:1, 2-16:1) <=> cardiolipin (1-16:1, 2-16:1, 3-16:1, 4-16:1) + 1-acylglycerophosphocholine (16:1)  (mitochondrial membrane)
   Genes: RHTO_01948
   Note: Included by getModelFromHomology

180. MLCL (2-16:1, 3-16:1, 4-16:1):PC (1-18:1, 2-16:1) acyltransferase, mitochondrial membrane, EC 2.3.1.23
   monolysocardiolipin (2-16:1, 3-16:1, 4-16:1) + phosphatidylcholine (1-18:1, 2-16:1) <=> cardiolipin (1-16:1, 2-16:1, 3-16:1, 4-16:1) + 1-acylglycerophosphocholine (18:1)  (mitochondrial membrane)
   Genes: RHTO_01948
   Note: Included by getModelFromHomology

181. MLCL (1-16:1, 2-16:1, 4-16:1):PC (1-16:0, 2-16:1) acyltransferase, mitochondrial membrane, EC 2.3.1.23
   monolysocardiolipin (1-16:1, 2-16:1, 4-16:1) + phosphatidylcholine (1-16:0, 2-16:1) <=> cardiolipin (1-16:1, 2-16:1, 3-16:1, 4-16:1) + 1-acylglycerophosphocholine (16:0)  (mitochondrial membrane)
   Genes: RHTO_01948
   Note: Included by getModelFromHomology

182. MLCL (1-16:1, 2-16:1, 4-16:1):PC (1-16:1, 2-16:1) acyltransferase, mitochondrial membrane, EC 2.3.1.23
   monolysocardiolipin (1-16:1, 2-16:1, 4-16:1) + phosphatidylcholine (1-16:1, 2-16:1) <=> cardiolipin (1-16:1, 2-16:1, 3-16:1, 4-16:1) + 1-acylglycerophosphocholine (16:1)  (mitochondrial membrane)
   Genes: RHTO_01948
   Note: Included by getModelFromHomology

183. MLCL (1-16:1, 2-16:1, 4-16:1):PC (1-18:0, 2-16:1) acyltransferase, mitochondrial membrane, EC 2.3.1.23
   monolysocardiolipin (1-16:1, 2-16:1, 4-16:1) + phosphatidylcholine (1-18:0, 2-16:1) <=> cardiolipin (1-16:1, 2-16:1, 3-16:1, 4-16:1) + 1-acylglycerophosphocholine (18:0)  (mitochondrial membrane)
   Genes: RHTO_01948
   Note: Included by getModelFromHomology

184. MLCL (1-16:1, 2-16:1, 4-16:1):PC (1-18:1, 2-16:1) acyltransferase, mitochondrial membrane, EC 2.3.1.23
   monolysocardiolipin (1-16:1, 2-16:1, 4-16:1) + phosphatidylcholine (1-18:1, 2-16:1) <=> cardiolipin (1-16:1, 2-16:1, 3-16:1, 4-16:1) + 1-acylglycerophosphocholine (18:1)  (mitochondrial membrane)
   Genes: RHTO_01948
   Note: Included by getModelFromHomology

185. MLCL (2-16:1, 3-16:1, 4-16:1):PC (1-18:1, 2-18:1) acyltransferase, mitochondrial membrane, EC 2.3.1.23
   monolysocardiolipin (2-16:1, 3-16:1, 4-16:1) + phosphatidylcholine (1-18:1, 2-18:1) <=> cardiolipin (1-18:1, 2-16:1, 3-16:1, 4-16:1) + 1-acylglycerophosphocholine (18:1)  (mitochondrial membrane)
   Genes: RHTO_01948
   Note: Included by getModelFromHomology

186. MLCL (2-16:1, 3-16:1, 4-16:1):PC (1-16:0, 2-18:1) acyltransferase, mitochondrial membrane, EC 2.3.1.23
   monolysocardiolipin (2-16:1, 3-16:1, 4-16:1) + phosphatidylcholine (1-16:0, 2-18:1) <=> cardiolipin (1-18:1, 2-16:1, 3-16:1, 4-16:1) + 1-acylglycerophosphocholine (16:0)  (mitochondrial membrane)
   Genes: RHTO_01948
   Note: Included by getModelFromHomology

187. MLCL (2-16:1, 3-16:1, 4-16:1):PC (1-16:1, 2-18:1) acyltransferase, mitochondrial membrane, EC 2.3.1.23
   monolysocardiolipin (2-16:1, 3-16:1, 4-16:1) + phosphatidylcholine (1-16:1, 2-18:1) <=> cardiolipin (1-18:1, 2-16:1, 3-16:1, 4-16:1) + 1-acylglycerophosphocholine (16:1)  (mitochondrial membrane)
   Genes: RHTO_01948
   Note: Included by getModelFromHomology

188. MLCL (2-16:1, 3-16:1, 4-16:1):PC (1-18:0, 2-18:1) acyltransferase, mitochondrial membrane, EC 2.3.1.23
   monolysocardiolipin (2-16:1, 3-16:1, 4-16:1) + phosphatidylcholine (1-18:0, 2-18:1) <=> cardiolipin (1-18:1, 2-16:1, 3-16:1, 4-16:1) + 1-acylglycerophosphocholine (18:0)  (mitochondrial membrane)
   Genes: RHTO_01948
   Note: Included by getModelFromHomology

189. MLCL (1-18:1, 2-16:1, 4-16:1):PC (1-16:0, 2-16:1) acyltransferase, mitochondrial membrane, EC 2.3.1.23
   monolysocardiolipin (1-18:1, 2-16:1, 4-16:1) + phosphatidylcholine (1-16:0, 2-16:1) <=> cardiolipin (1-18:1, 2-16:1, 3-16:1, 4-16:1) + 1-acylglycerophosphocholine (16:0)  (mitochondrial membrane)
   Genes: RHTO_01948
   Note: Included by getModelFromHomology

190. MLCL (1-18:1, 2-16:1, 4-16:1):PC (1-16:1, 2-16:1) acyltransferase, mitochondrial membrane, EC 2.3.1.23
   monolysocardiolipin (1-18:1, 2-16:1, 4-16:1) + phosphatidylcholine (1-16:1, 2-16:1) <=> cardiolipin (1-18:1, 2-16:1, 3-16:1, 4-16:1) + 1-acylglycerophosphocholine (16:1)  (mitochondrial membrane)
   Genes: RHTO_01948
   Note: Included by getModelFromHomology

191. MLCL (1-18:1, 2-16:1, 4-16:1):PC (1-18:0, 2-16:1) acyltransferase, mitochondrial membrane, EC 2.3.1.23
   monolysocardiolipin (1-18:1, 2-16:1, 4-16:1) + phosphatidylcholine (1-18:0, 2-16:1) <=> cardiolipin (1-18:1, 2-16:1, 3-16:1, 4-16:1) + 1-acylglycerophosphocholine (18:0)  (mitochondrial membrane)
   Genes: RHTO_01948
   Note: Included by getModelFromHomology

192. MLCL (1-18:1, 2-16:1, 4-16:1):PC (1-18:1, 2-16:1) acyltransferase, mitochondrial membrane, EC 2.3.1.23
   monolysocardiolipin (1-18:1, 2-16:1, 4-16:1) + phosphatidylcholine (1-18:1, 2-16:1) <=> cardiolipin (1-18:1, 2-16:1, 3-16:1, 4-16:1) + 1-acylglycerophosphocholine (18:1)  (mitochondrial membrane)
   Genes: RHTO_01948
   Note: Included by getModelFromHomology

193. MLCL (2-16:1, 3-18:0, 4-16:1):PC (1-18:1, 2-16:1) acyltransferase, mitochondrial membrane, EC 2.3.1.23
   monolysocardiolipin (2-16:1, 3-18:0, 4-16:1) + phosphatidylcholine (1-18:1, 2-16:1) <=> cardiolipin (1-16:1, 2-16:1, 3-18:0, 4-16:1) + 1-acylglycerophosphocholine (18:1)  (mitochondrial membrane)
   Genes: RHTO_01948
   Note: Included by getModelFromHomology

194. MLCL (2-16:1, 3-18:0, 4-16:1):PC (1-16:0, 2-16:1) acyltransferase, mitochondrial membrane, EC 2.3.1.23
   monolysocardiolipin (2-16:1, 3-18:0, 4-16:1) + phosphatidylcholine (1-16:0, 2-16:1) <=> cardiolipin (1-16:1, 2-16:1, 3-18:0, 4-16:1) + 1-acylglycerophosphocholine (16:0)  (mitochondrial membrane)
   Genes: RHTO_01948
   Note: Included by getModelFromHomology

195. MLCL (2-16:1, 3-18:0, 4-16:1):PC (1-16:1, 2-16:1) acyltransferase, mitochondrial membrane, EC 2.3.1.23
   monolysocardiolipin (2-16:1, 3-18:0, 4-16:1) + phosphatidylcholine (1-16:1, 2-16:1) <=> cardiolipin (1-16:1, 2-16:1, 3-18:0, 4-16:1) + 1-acylglycerophosphocholine (16:1)  (mitochondrial membrane)
   Genes: RHTO_01948
   Note: Included by getModelFromHomology

196. MLCL (2-16:1, 3-18:0, 4-16:1):PC (1-18:0, 2-16:1) acyltransferase, mitochondrial membrane, EC 2.3.1.23
   monolysocardiolipin (2-16:1, 3-18:0, 4-16:1) + phosphatidylcholine (1-18:0, 2-16:1) <=> cardiolipin (1-16:1, 2-16:1, 3-18:0, 4-16:1) + 1-acylglycerophosphocholine (18:0)  (mitochondrial membrane)
   Genes: RHTO_01948
   Note: Included by getModelFromHomology

197. MLCL (2-16:1, 3-18:0, 4-16:1):PC (1-18:0, 2-18:1) acyltransferase, mitochondrial membrane, EC 2.3.1.23
   monolysocardiolipin (2-16:1, 3-18:0, 4-16:1) + phosphatidylcholine (1-18:0, 2-18:1) <=> cardiolipin (1-18:1, 2-16:1, 3-18:0, 4-16:1) + 1-acylglycerophosphocholine (18:0)  (mitochondrial membrane)
   Genes: RHTO_01948
   Note: Included by getModelFromHomology

198. MLCL (2-16:1, 3-18:0, 4-16:1):PC (1-16:0, 2-18:1) acyltransferase, mitochondrial membrane, EC 2.3.1.23
   monolysocardiolipin (2-16:1, 3-18:0, 4-16:1) + phosphatidylcholine (1-16:0, 2-18:1) <=> cardiolipin (1-18:1, 2-16:1, 3-18:0, 4-16:1) + 1-acylglycerophosphocholine (16:0)  (mitochondrial membrane)
   Genes: RHTO_01948
   Note: Included by getModelFromHomology

199. MLCL (2-16:1, 3-18:0, 4-16:1):PC (1-16:1, 2-18:1) acyltransferase, mitochondrial membrane, EC 2.3.1.23
   monolysocardiolipin (2-16:1, 3-18:0, 4-16:1) + phosphatidylcholine (1-16:1, 2-18:1) <=> cardiolipin (1-18:1, 2-16:1, 3-18:0, 4-16:1) + 1-acylglycerophosphocholine (16:1)  (mitochondrial membrane)
   Genes: RHTO_01948
   Note: Included by getModelFromHomology

200. MLCL (2-16:1, 3-18:0, 4-16:1):PC (1-18:1, 2-18:1) acyltransferase, mitochondrial membrane, EC 2.3.1.23
   monolysocardiolipin (2-16:1, 3-18:0, 4-16:1) + phosphatidylcholine (1-18:1, 2-18:1) <=> cardiolipin (1-18:1, 2-16:1, 3-18:0, 4-16:1) + 1-acylglycerophosphocholine (18:1)  (mitochondrial membrane)
   Genes: RHTO_01948
   Note: Included by getModelFromHomology

201. MLCL (2-16:1, 3-18:1, 4-16:1):PC (1-18:1, 2-16:1) acyltransferase, mitochondrial membrane, EC 2.3.1.23
   monolysocardiolipin (2-16:1, 3-18:1, 4-16:1) + phosphatidylcholine (1-18:1, 2-16:1) <=> cardiolipin (1-16:1, 2-16:1, 3-18:1, 4-16:1) + 1-acylglycerophosphocholine (18:1)  (mitochondrial membrane)
   Genes: RHTO_01948
   Note: Included by getModelFromHomology

202. MLCL (2-16:1, 3-18:1, 4-16:1):PC (1-16:0, 2-16:1) acyltransferase, mitochondrial membrane, EC 2.3.1.23
   monolysocardiolipin (2-16:1, 3-18:1, 4-16:1) + phosphatidylcholine (1-16:0, 2-16:1) <=> cardiolipin (1-16:1, 2-16:1, 3-18:1, 4-16:1) + 1-acylglycerophosphocholine (16:0)  (mitochondrial membrane)
   Genes: RHTO_01948
   Note: Included by getModelFromHomology

203. MLCL (2-16:1, 3-18:1, 4-16:1):PC (1-16:1, 2-16:1) acyltransferase, mitochondrial membrane, EC 2.3.1.23
   monolysocardiolipin (2-16:1, 3-18:1, 4-16:1) + phosphatidylcholine (1-16:1, 2-16:1) <=> cardiolipin (1-16:1, 2-16:1, 3-18:1, 4-16:1) + 1-acylglycerophosphocholine (16:1)  (mitochondrial membrane)
   Genes: RHTO_01948
   Note: Included by getModelFromHomology

204. MLCL (2-16:1, 3-18:1, 4-16:1):PC (1-18:0, 2-16:1) acyltransferase, mitochondrial membrane, EC 2.3.1.23
   monolysocardiolipin (2-16:1, 3-18:1, 4-16:1) + phosphatidylcholine (1-18:0, 2-16:1) <=> cardiolipin (1-16:1, 2-16:1, 3-18:1, 4-16:1) + 1-acylglycerophosphocholine (18:0)  (mitochondrial membrane)
   Genes: RHTO_01948
   Note: Included by getModelFromHomology

205. MLCL (1-16:1, 2-16:1, 4-16:1):PC (1-16:0, 2-18:1) acyltransferase, mitochondrial membrane, EC 2.3.1.23
   monolysocardiolipin (1-16:1, 2-16:1, 4-16:1) + phosphatidylcholine (1-16:0, 2-18:1) <=> cardiolipin (1-16:1, 2-16:1, 3-18:1, 4-16:1) + 1-acylglycerophosphocholine (16:0)  (mitochondrial membrane)
   Genes: RHTO_01948
   Note: Included by getModelFromHomology

206. MLCL (1-16:1, 2-16:1, 4-16:1):PC (1-16:1, 2-18:1) acyltransferase, mitochondrial membrane, EC 2.3.1.23
   monolysocardiolipin (1-16:1, 2-16:1, 4-16:1) + phosphatidylcholine (1-16:1, 2-18:1) <=> cardiolipin (1-16:1, 2-16:1, 3-18:1, 4-16:1) + 1-acylglycerophosphocholine (16:1)  (mitochondrial membrane)
   Genes: RHTO_01948
   Note: Included by getModelFromHomology

207. MLCL (1-16:1, 2-16:1, 4-16:1):PC (1-18:0, 2-18:1) acyltransferase, mitochondrial membrane, EC 2.3.1.23
   monolysocardiolipin (1-16:1, 2-16:1, 4-16:1) + phosphatidylcholine (1-18:0, 2-18:1) <=> cardiolipin (1-16:1, 2-16:1, 3-18:1, 4-16:1) + 1-acylglycerophosphocholine (18:0)  (mitochondrial membrane)
   Genes: RHTO_01948
   Note: Included by getModelFromHomology

208. MLCL (1-16:1, 2-16:1, 4-16:1):PC (1-18:1, 2-18:1) acyltransferase, mitochondrial membrane, EC 2.3.1.23
   monolysocardiolipin (1-16:1, 2-16:1, 4-16:1) + phosphatidylcholine (1-18:1, 2-18:1) <=> cardiolipin (1-16:1, 2-16:1, 3-18:1, 4-16:1) + 1-acylglycerophosphocholine (18:1)  (mitochondrial membrane)
   Genes: RHTO_01948
   Note: Included by getModelFromHomology

209. MLCL (2-16:1, 3-18:1, 4-16:1):PC (1-18:1, 2-18:1) acyltransferase, mitochondrial membrane, EC 2.3.1.23
   monolysocardiolipin (2-16:1, 3-18:1, 4-16:1) + phosphatidylcholine (1-18:1, 2-18:1) <=> cardiolipin (1-18:1, 2-16:1, 3-18:1, 4-16:1) + 1-acylglycerophosphocholine (18:1)  (mitochondrial membrane)
   Genes: RHTO_01948
   Note: Included by getModelFromHomology

210. MLCL (2-16:1, 3-18:1, 4-16:1):PC (1-16:0, 2-18:1) acyltransferase, mitochondrial membrane, EC 2.3.1.23
   monolysocardiolipin (2-16:1, 3-18:1, 4-16:1) + phosphatidylcholine (1-16:0, 2-18:1) <=> cardiolipin (1-18:1, 2-16:1, 3-18:1, 4-16:1) + 1-acylglycerophosphocholine (16:0)  (mitochondrial membrane)
   Genes: RHTO_01948
   Note: Included by getModelFromHomology

211. MLCL (2-16:1, 3-18:1, 4-16:1):PC (1-16:1, 2-18:1) acyltransferase, mitochondrial membrane, EC 2.3.1.23
   monolysocardiolipin (2-16:1, 3-18:1, 4-16:1) + phosphatidylcholine (1-16:1, 2-18:1) <=> cardiolipin (1-18:1, 2-16:1, 3-18:1, 4-16:1) + 1-acylglycerophosphocholine (16:1)  (mitochondrial membrane)
   Genes: RHTO_01948
   Note: Included by getModelFromHomology

212. MLCL (2-16:1, 3-18:1, 4-16:1):PC (1-18:0, 2-18:1) acyltransferase, mitochondrial membrane, EC 2.3.1.23
   monolysocardiolipin (2-16:1, 3-18:1, 4-16:1) + phosphatidylcholine (1-18:0, 2-18:1) <=> cardiolipin (1-18:1, 2-16:1, 3-18:1, 4-16:1) + 1-acylglycerophosphocholine (18:0)  (mitochondrial membrane)
   Genes: RHTO_01948
   Note: Included by getModelFromHomology

213. MLCL (1-18:1, 2-16:1, 4-16:1):PC (1-16:0, 2-18:1) acyltransferase, mitochondrial membrane, EC 2.3.1.23
   monolysocardiolipin (1-18:1, 2-16:1, 4-16:1) + phosphatidylcholine (1-16:0, 2-18:1) <=> cardiolipin (1-18:1, 2-16:1, 3-18:1, 4-16:1) + 1-acylglycerophosphocholine (16:0)  (mitochondrial membrane)
   Genes: RHTO_01948
   Note: Included by getModelFromHomology

214. MLCL (1-18:1, 2-16:1, 4-16:1):PC (1-16:1, 2-18:1) acyltransferase, mitochondrial membrane, EC 2.3.1.23
   monolysocardiolipin (1-18:1, 2-16:1, 4-16:1) + phosphatidylcholine (1-16:1, 2-18:1) <=> cardiolipin (1-18:1, 2-16:1, 3-18:1, 4-16:1) + 1-acylglycerophosphocholine (16:1)  (mitochondrial membrane)
   Genes: RHTO_01948
   Note: Included by getModelFromHomology

215. MLCL (1-18:1, 2-16:1, 4-16:1):PC (1-18:0, 2-18:1) acyltransferase, mitochondrial membrane, EC 2.3.1.23
   monolysocardiolipin (1-18:1, 2-16:1, 4-16:1) + phosphatidylcholine (1-18:0, 2-18:1) <=> cardiolipin (1-18:1, 2-16:1, 3-18:1, 4-16:1) + 1-acylglycerophosphocholine (18:0)  (mitochondrial membrane)
   Genes: RHTO_01948
   Note: Included by getModelFromHomology

216. MLCL (1-18:1, 2-16:1, 4-16:1):PC (1-18:1, 2-18:1) acyltransferase, mitochondrial membrane, EC 2.3.1.23
   monolysocardiolipin (1-18:1, 2-16:1, 4-16:1) + phosphatidylcholine (1-18:1, 2-18:1) <=> cardiolipin (1-18:1, 2-16:1, 3-18:1, 4-16:1) + 1-acylglycerophosphocholine (18:1)  (mitochondrial membrane)
   Genes: RHTO_01948
   Note: Included by getModelFromHomology

217. MLCL (2-16:1, 3-16:0, 4-18:1):PC (1-18:1, 2-16:1) acyltransferase, mitochondrial membrane, EC 2.3.1.23
   monolysocardiolipin (2-16:1, 3-16:0, 4-18:1) + phosphatidylcholine (1-18:1, 2-16:1) <=> cardiolipin (1-16:1, 2-16:1, 3-16:0, 4-18:1) + 1-acylglycerophosphocholine (18:1)  (mitochondrial membrane)
   Genes: RHTO_01948
   Note: Included by getModelFromHomology

218. MLCL (2-16:1, 3-16:0, 4-18:1):PC (1-16:0, 2-16:1) acyltransferase, mitochondrial membrane, EC 2.3.1.23
   monolysocardiolipin (2-16:1, 3-16:0, 4-18:1) + phosphatidylcholine (1-16:0, 2-16:1) <=> cardiolipin (1-16:1, 2-16:1, 3-16:0, 4-18:1) + 1-acylglycerophosphocholine (16:0)  (mitochondrial membrane)
   Genes: RHTO_01948
   Note: Included by getModelFromHomology

219. MLCL (2-16:1, 3-16:0, 4-18:1):PC (1-16:1, 2-16:1) acyltransferase, mitochondrial membrane, EC 2.3.1.23
   monolysocardiolipin (2-16:1, 3-16:0, 4-18:1) + phosphatidylcholine (1-16:1, 2-16:1) <=> cardiolipin (1-16:1, 2-16:1, 3-16:0, 4-18:1) + 1-acylglycerophosphocholine (16:1)  (mitochondrial membrane)
   Genes: RHTO_01948
   Note: Included by getModelFromHomology

220. MLCL (2-16:1, 3-16:0, 4-18:1):PC (1-18:0, 2-16:1) acyltransferase, mitochondrial membrane, EC 2.3.1.23
   monolysocardiolipin (2-16:1, 3-16:0, 4-18:1) + phosphatidylcholine (1-18:0, 2-16:1) <=> cardiolipin (1-16:1, 2-16:1, 3-16:0, 4-18:1) + 1-acylglycerophosphocholine (18:0)  (mitochondrial membrane)
   Genes: RHTO_01948
   Note: Included by getModelFromHomology

221. MLCL (2-16:1, 3-16:0, 4-18:1):PC (1-18:0, 2-18:1) acyltransferase, mitochondrial membrane, EC 2.3.1.23
   monolysocardiolipin (2-16:1, 3-16:0, 4-18:1) + phosphatidylcholine (1-18:0, 2-18:1) <=> cardiolipin (1-18:1, 2-16:1, 3-16:0, 4-18:1) + 1-acylglycerophosphocholine (18:0)  (mitochondrial membrane)
   Genes: RHTO_01948
   Note: Included by getModelFromHomology

222. MLCL (2-16:1, 3-16:0, 4-18:1):PC (1-16:0, 2-18:1) acyltransferase, mitochondrial membrane, EC 2.3.1.23
   monolysocardiolipin (2-16:1, 3-16:0, 4-18:1) + phosphatidylcholine (1-16:0, 2-18:1) <=> cardiolipin (1-18:1, 2-16:1, 3-16:0, 4-18:1) + 1-acylglycerophosphocholine (16:0)  (mitochondrial membrane)
   Genes: RHTO_01948
   Note: Included by getModelFromHomology

223. MLCL (2-16:1, 3-16:0, 4-18:1):PC (1-16:1, 2-18:1) acyltransferase, mitochondrial membrane, EC 2.3.1.23
   monolysocardiolipin (2-16:1, 3-16:0, 4-18:1) + phosphatidylcholine (1-16:1, 2-18:1) <=> cardiolipin (1-18:1, 2-16:1, 3-16:0, 4-18:1) + 1-acylglycerophosphocholine (16:1)  (mitochondrial membrane)
   Genes: RHTO_01948
   Note: Included by getModelFromHomology

224. MLCL (2-16:1, 3-16:0, 4-18:1):PC (1-18:1, 2-18:1) acyltransferase, mitochondrial membrane, EC 2.3.1.23
   monolysocardiolipin (2-16:1, 3-16:0, 4-18:1) + phosphatidylcholine (1-18:1, 2-18:1) <=> cardiolipin (1-18:1, 2-16:1, 3-16:0, 4-18:1) + 1-acylglycerophosphocholine (18:1)  (mitochondrial membrane)
   Genes: RHTO_01948
   Note: Included by getModelFromHomology

225. MLCL (2-16:1, 3-16:1, 4-18:1):PC (1-18:1, 2-16:1) acyltransferase, mitochondrial membrane, EC 2.3.1.23
   monolysocardiolipin (2-16:1, 3-16:1, 4-18:1) + phosphatidylcholine (1-18:1, 2-16:1) <=> cardiolipin (1-16:1, 2-16:1, 3-16:1, 4-18:1) + 1-acylglycerophosphocholine (18:1)  (mitochondrial membrane)
   Genes: RHTO_01948
   Note: Included by getModelFromHomology

226. MLCL (2-16:1, 3-16:1, 4-18:1):PC (1-16:0, 2-16:1) acyltransferase, mitochondrial membrane, EC 2.3.1.23
   monolysocardiolipin (2-16:1, 3-16:1, 4-18:1) + phosphatidylcholine (1-16:0, 2-16:1) <=> cardiolipin (1-16:1, 2-16:1, 3-16:1, 4-18:1) + 1-acylglycerophosphocholine (16:0)  (mitochondrial membrane)
   Genes: RHTO_01948
   Note: Included by getModelFromHomology

227. MLCL (2-16:1, 3-16:1, 4-18:1):PC (1-16:1, 2-16:1) acyltransferase, mitochondrial membrane, EC 2.3.1.23
   monolysocardiolipin (2-16:1, 3-16:1, 4-18:1) + phosphatidylcholine (1-16:1, 2-16:1) <=> cardiolipin (1-16:1, 2-16:1, 3-16:1, 4-18:1) + 1-acylglycerophosphocholine (16:1)  (mitochondrial membrane)
   Genes: RHTO_01948
   Note: Included by getModelFromHomology

228. MLCL (2-16:1, 3-16:1, 4-18:1):PC (1-18:0, 2-16:1) acyltransferase, mitochondrial membrane, EC 2.3.1.23
   monolysocardiolipin (2-16:1, 3-16:1, 4-18:1) + phosphatidylcholine (1-18:0, 2-16:1) <=> cardiolipin (1-16:1, 2-16:1, 3-16:1, 4-18:1) + 1-acylglycerophosphocholine (18:0)  (mitochondrial membrane)
   Genes: RHTO_01948
   Note: Included by getModelFromHomology

229. MLCL (1-16:1, 2-16:1, 4-18:1):PC (1-16:0, 2-16:1) acyltransferase, mitochondrial membrane, EC 2.3.1.23
   monolysocardiolipin (1-16:1, 2-16:1, 4-18:1) + phosphatidylcholine (1-16:0, 2-16:1) <=> cardiolipin (1-16:1, 2-16:1, 3-16:1, 4-18:1) + 1-acylglycerophosphocholine (16:0)  (mitochondrial membrane)
   Genes: RHTO_01948
   Note: Included by getModelFromHomology

230. MLCL (1-16:1, 2-16:1, 4-18:1):PC (1-16:1, 2-16:1) acyltransferase, mitochondrial membrane, EC 2.3.1.23
   monolysocardiolipin (1-16:1, 2-16:1, 4-18:1) + phosphatidylcholine (1-16:1, 2-16:1) <=> cardiolipin (1-16:1, 2-16:1, 3-16:1, 4-18:1) + 1-acylglycerophosphocholine (16:1)  (mitochondrial membrane)
   Genes: RHTO_01948
   Note: Included by getModelFromHomology

231. MLCL (1-16:1, 2-16:1, 4-18:1):PC (1-18:0, 2-16:1) acyltransferase, mitochondrial membrane, EC 2.3.1.23
   monolysocardiolipin (1-16:1, 2-16:1, 4-18:1) + phosphatidylcholine (1-18:0, 2-16:1) <=> cardiolipin (1-16:1, 2-16:1, 3-16:1, 4-18:1) + 1-acylglycerophosphocholine (18:0)  (mitochondrial membrane)
   Genes: RHTO_01948
   Note: Included by getModelFromHomology

232. MLCL (1-16:1, 2-16:1, 4-18:1):PC (1-18:1, 2-16:1) acyltransferase, mitochondrial membrane, EC 2.3.1.23
   monolysocardiolipin (1-16:1, 2-16:1, 4-18:1) + phosphatidylcholine (1-18:1, 2-16:1) <=> cardiolipin (1-16:1, 2-16:1, 3-16:1, 4-18:1) + 1-acylglycerophosphocholine (18:1)  (mitochondrial membrane)
   Genes: RHTO_01948
   Note: Included by getModelFromHomology